IMP biosynthesis via de novo pathway in Methanococcus aeolicus (strain ATCC BAA-1280 / DSM 17508 / OCM 812 / Nankai-3)

Class: Purine metabolism

Sub-pathway: 5-formamido-1-(5-phospho-D-ribosyl)imidazole-4-carboxamide from 5-amino-1-(5-phospho-D-ribosyl)imidazole-4-carboxamide (formate route)
Step 1 of 1: 5-formaminoimidazole-4-carboxamide-1-(beta)-D-ribofuranosyl 5'-monophosphate synthetase, gene purP (Maeo_1327), UniProt A6UWN1, EC 6.3.4.23
  5-amino-1-(5-phospho-beta-D-ribosyl)imidazole-4-carboxamide + formate + ATP = 5-formamido-1-(5-phospho-D-ribosyl)imidazole-4-carboxamide + ADP + phosphate [RHEA:24836]
  Cofactors: Mg(2+), Mn(2+)
  Evidence for the pathway: by sequence model

Sub-pathway: IMP from 5-formamido-1-(5-phospho-D-ribosyl)imidazole-4-carboxamide
Step 1 of 1: IMP cyclohydrolase, gene purO (Maeo_0773), UniProt A6UV34, EC 3.5.4.10
  IMP + H2O = 5-formamido-1-(5-phospho-D-ribosyl)imidazole-4-carboxamide [RHEA:18445]
  Function: Catalyzes the cyclization of 5-formylamidoimidazole-4-carboxamide ribonucleotide to IMP.
  Evidence for the pathway: by sequence model

Sub-pathway: N(2)-formyl-N(1)-(5-phospho-D-ribosyl)glycinamide from N(1)-(5-phospho-D-ribosyl)glycinamide (formate route)
Step 1 of 1: Formate-dependent phosphoribosylglycinamide formyltransferase, gene purT (Maeo_0558), UniProt A6UUH1, EC 6.3.1.21
  N(1)-(5-phospho-beta-D-ribosyl)glycinamide + formate + ATP => N(2)-formyl-N(1)-(5-phospho-beta-D-ribosyl)glycinamide + ADP + phosphate + H(+) [RHEA:24829]
  Function: Involved in the de novo purine biosynthesis. Catalyzes the transfer of formate to 5-phospho-ribosyl-glycinamide (GAR), producing 5-phospho-ribosyl-N-formylglycinamide (FGAR). Formate is provided by PurU via hydrolysis of 10-formyl-tetrahydrofolate.
  Evidence for the pathway: by sequence model

Sub-pathway: 5-amino-1-(5-phospho-D-ribosyl)imidazole from N(2)-formyl-N(1)-(5-phospho-D-ribosyl)glycinamide
Step 1 of 2: Phosphoribosylformylglycinamidine synthase subunit PurL, gene purL (Maeo_1459), UniProt A6UX13, EC 6.3.5.3
  N(2)-formyl-N(1)-(5-phospho-beta-D-ribosyl)glycinamide + L-glutamine + ATP + H2O = 2-formamido-N(1)-(5-O-phospho-beta-D-ribosyl)acetamidine + L-glutamate + ADP + phosphate + H(+) [RHEA:17129]
  Location: Cytoplasm
  Evidence for the pathway: by sequence model
